Protoporphyrin-IX biosynthesis in Burkholderia mallei (strain NCTC 10247)

Class: Porphyrin-containing compound metabolism

Sub-pathway: 5-aminolevulinate from L-glutamyl-tRNA(Glu)
Step 1 of 2: Glutamyl-tRNA reductase, gene hemA (BMA10247_A1942), UniProt A3MFT3, EC 1.2.1.70
  (S)-4-amino-5-oxopentanoate + tRNA(Glu) + NADP(+) = L-glutamyl-tRNA(Glu) + NADPH + H(+) [RHEA:12344]
  Function: Catalyzes the NADPH-dependent reduction of glutamyl-tRNA(Glu) to glutamate 1-semialdehyde (GSA).
  Evidence for the pathway: by sequence model
Step 2 of 2: Glutamate-1-semialdehyde 2,1-aminomutase, gene hemL (BMA10247_2012), UniProt A3MMQ8, EC 5.4.3.8
  (S)-4-amino-5-oxopentanoate = 5-aminolevulinate [RHEA:14265]
  Cofactors: pyridoxal 5'-phosphate
  Location: Cytoplasm
  Evidence for the pathway: by sequence model

Sub-pathway: coproporphyrinogen-III from 5-aminolevulinate
Step 2 of 4: Porphobilinogen deaminase, gene hemC (BMA10247_1597), UniProt A3MLK5, EC 2.5.1.61
  4 porphobilinogen + H2O = hydroxymethylbilane + 4 NH4(+) [RHEA:13185]
  Cofactors: dipyrromethane
  Evidence for the pathway: by sequence model
Step 4 of 4: Uroporphyrinogen decarboxylase, gene hemE (BMA10247_3022), UniProt A3MQK6, EC 4.1.1.37
  uroporphyrinogen III + 4 H(+) = coproporphyrinogen III + 4 CO2 [RHEA:19865]
  Location: Cytoplasm
  Evidence for the pathway: by sequence model

Sub-pathway: protoporphyrinogen-IX from coproporphyrinogen-III (O2 route)
Step 1 of 1: Oxygen-dependent coproporphyrinogen-III oxidase, gene hemF (BMA10247_0356), UniProt A3MI45, EC 1.3.3.3
  coproporphyrinogen III + O2 + 2 H(+) = protoporphyrinogen IX + 2 CO2 + 2 H2O [RHEA:18257]
  Cofactors: a divalent metal cation
  Location: Cytoplasm
  Function: Involved in the heme biosynthesis. Catalyzes the aerobic oxidative decarboxylation of propionate groups of rings A and B of coproporphyrinogen-III to yield the vinyl groups in protoporphyrinogen-IX.
  Evidence for the pathway: by sequence model
